HIRA: innate immunity interactions
Curated in InnateDB. Organism: Homo sapiens.

- HIRA interacts with ELAVL1 (physical association; HIRA rna). anti bait coimmunoprecipitation, epithelial cell, cervical cancer cell line, PMID 19322201